PCBD2 (Homo sapiens): relations recorded in Recon X
These relations were computed from reaction records, so a cited paper may support only one of the underlying steps.

PCBD2 catalyses a step that follows the step catalysed by PCBD1 [PMID 1355046, 1988938, 8921004, 10727395].
PCBD2 catalyses a step that precedes the step catalysed by PCBD1 [PMID 1355046, 1988938, 8921004, 10727395].
PCBD2 controls consumption of 4a-hydroxytetrahydrobiopterin [PMID 1355046, 1988938, 8921004, 10727395]; L-erythro-7,8-dihydrobiopterin [PMID 1355046, 1988938, 8921004, 10727395].
PCBD2 controls production of 4a-hydroxytetrahydrobiopterin [PMID 1355046, 1988938, 8921004, 10727395]; L-erythro-7,8-dihydrobiopterin [PMID 1355046, 1988938, 8921004, 10727395].